5-Methoxyfurocoumarins (cpd22148) in ModelSEED biochemistry

formula C12H3O4R5, charge 0; SMILES *c1oc2c(*)c3oc(=O)c(*)c(*)c3c(OC)c2c1*

Synonyms: 5-methoxyfuranocoumarins; a 5- methoxyfurocoumarin; a 5-methoxyfurocoumarin; an 5-methoxyfurocoumarin

MetaCyc 5-Methoxyfurocoumarins; ChEBI 52061

Formed in:
- S-Adenosyl-L-methionine + 5-Hydroxyfurocoumarins <=> S-Adenosyl-homocysteine + 5-Methoxyfurocoumarins (rxn24930, EC 2.1.1.69)
- S-Adenosyl-L-methionine + a 5-hydroxyfurocoumarin <=> S-Adenosyl-homocysteine + 5-Methoxyfurocoumarins (rxn49232)